MNXR196940: anthocyanidin 3-sambubioside acetyltransferase

Reaction: (E)-4-coumaroyl-CoA (MNXM1363816) + Pelargonidin 3-O-beta-D-sambubioside (MNXM1368843) = pelargonidin 3-O-[2"-O-xylosyl) 6"-O-(p-coumaroyl) glucoside (MNXM1368649) + CoA (MNXM727276)
Mass and charge balanced.
Compounds:
- (E)-4-coumaroyl-CoA (MNXM1363816; chebi:85008), C30H38N7O18P3S, charge -4, SMILES CC(C)(COP(=O)([O-])OP(=O)([O-])OC[C@H]1O[C@@H](N2C=NC3=C2N=CN=C3N)[C@H](O)[C@@H]1OP(=O)([O-])[O-])[C@@H](O)C(=O)NCCC(=O)NCCSC(=O)/C=C/C1=CC=C(O)C=C1
- Pelargonidin 3-O-beta-D-sambubioside (MNXM1368843; seedM:cpd31135), C26H28O14, charge 0, SMILES O=C1C=C(O)C=C2OC(C3=CC=C(O)C=C3)=C(O[C@@H]3O[C@H](CO)[C@@H](O)[C@H](O)[C@H]3O[C@@H]3OC[C@@H](O)[C@H](O)[C@H]3O)C=C12
- pelargonidin 3-O-[2"-O-xylosyl) 6"-O-(p-coumaroyl) glucoside (MNXM1368649; seedM:cpd33947), C35H34O16, charge 0, SMILES O=C(/C=C/C1=CC=C(O)C=C1)OC[C@H]1O[C@@H](OC2=C(C3=CC=C(O)C=C3)OC3=CC(O)=CC(=O)C3=C2)[C@H](O[C@@H]2OC[C@@H](O)[C@H](O)[C@H]2O)[C@@H](O)[C@@H]1O
- CoA (MNXM727276; chebi:57287), C21H32N7O16P3S, charge -4, SMILES CC(C)(COP(=O)([O-])OP(=O)([O-])OC[C@H]1O[C@@H](N2C=NC3=C2N=CN=C3N)[C@H](O)[C@@H]1OP(=O)([O-])[O-])[C@@H](O)C(=O)NCCC(=O)NCCS

The same reaction in each source database:
- ModelSEED rxn45254 (anthocyanidin 3-sambubioside acetyltransferase): 4-Coumaroyl-CoA + cpd34919 = CoA + cpd33947
